Pathway figure: OM-MSCs Alleviate the Golgi Apparatus Stress Response following Cerebral Ischemia/Reperfusion Injury via the PEDF-PI3K/Akt/mTOR Signaling Pathway
Paper: OM-MSCs Alleviate the Golgi Apparatus Stress Response following Cerebral Ischemia/Reperfusion Injury via the PEDF-PI3K/Akt/mTOR Signaling Pathway. Jialin He, et al. Oxid Med Cell Longev. 2021;2021:4805040. PMC8606042, F7

Caption: Schematic diagram showing the proposed signaling pathways involved in the neuroprotective effects of OM-MSCs on the GA stress response following cerebral ischemia/reperfusion injury (IRI).
